dihydrobenzophenanthridine oxidase
Rhea reaction RHEA:18573

Enzyme classification: EC 1.5.3.12, dihydrobenzophenanthridine oxidase
Equation: dihydrochelirubine + O2 + H(+) = chelirubine + H2O2
Left side:
- dihydrochelirubine: CHEBI:17789; formula C21H17NO5, charge 0; SMILES COc1cc2c(c3c1-c1ccc4cc5c(cc4c1N(C)C3)OCO5)OCO2
- O2 [dioxygen]: CHEBI:15379; formula O2, charge 0; SMILES O=O
- H(+) [hydron]: CHEBI:15378; formula H, charge 1; SMILES [H+]
Right side:
- chelirubine: CHEBI:17031; formula C21H16NO5, charge 1; SMILES COc1cc2c(c3c[n+](C)c4c5cc6c(cc5ccc4c13)OCO6)OCO2
- H2O2 [hydrogen peroxide]: CHEBI:16240; formula H2O2, charge 0; SMILES OO
Reaction SMILES (left to right): CO/C1=C/C2=C(OCO2)C2=C1C1=C(C3=C/C4=C(\C=C/3C=C1)OCO4)N(C)C2.O=O.[H+]>>COC1=CC2=C(OCO2)C2=C[N+](C)=C3C(=C12)C=C/C1=C/C2=C(\C=C/31)OCO2.[H]OO[H]
Status: approved, chemically balanced.
Cross-references: MetaCyc RXN-9275; KEGG R04706

Literature: PMID:24241413, PMID:1444440
